Candidate Homo sapiens genes, from OCR of the figure and alias matching: TYR, DCT, TYRP1

Caption: Pathway of melanogenesis.In melanin production, tyrosinase (TYR) is a rate-limiting enzyme that converts l-tyrosine to l-DOPA, and subsequently, to dopaquinone. In the absence of l-cysteine, dopaquinone is finally converted to eumelanin. TYRP1 and TYRP2 (DCT) are tyrosinase-related proteins that contribute to the processes of eumelanin synthesis. Pheomelanin is synthesized under the presence of l-cysteine via several precursors.
Paper: Membrane transport proteins in melanosomes: Regulation of ions for pigmentation. Pattama Wiriyasermkul, et al. Biochim Biophys Acta Biomembr. 2020 Dec 1;1862(12):183318-183318. PMC7175901, F2
Pathway figure: Pathway of melanogenesis.In melanin production, tyrosinase (TYR) is a rate-limiting enzyme that converts l-tyrosine to l-DOPA, and subsequently, to dopaquinone
